Ortholog: D-ornithine---citrate ligase
KEGG ortholog K23446
Symbol: sfnaD
EC: 6.3.2.58

Reactions catalysed
  D-Ornithine + Citrate + ATP <=> N5-Citryl-D-ornithine + AMP + Diphosphate (R12353)

Pathways
  Biosynthesis of various siderophores (map00975)
  Metabolic pathways (map01100)
  Biosynthesis of secondary metabolites (map01110)

Modules
  Staphyloferrin A biosynthesis, L-ornithine => staphyloferrin A (M00876)

Functional classification
  Enzymes > 6. Ligases > 6.3  Forming carbon-nitrogen bonds > 6.3.2  Acid-D-amino-acid ligases (peptide synthases) > 6.3.2.58  D-ornithine---citrate ligase

Cross-references
  COG: COG4264

References
  Cotton JL et al. Identification and characterization of the Staphylococcus aureus gene cluster coding for staphyloferrin A. Biochemistry 48:1025-35 (2009) doi:10.1021/bi801844c
